n-butylamine
Mus musculus, Comparative Toxicogenomics Database, MeSH C032462

Interactions in context:
- [1-Methyl-3-isobutylxanthine co-treated with butylbenzyl phthalate co-treated with INS protein] results in increased abundance of n-butylamine analog (PMID 26820058)
- [1-Methyl-3-isobutylxanthine co-treated with Dexamethasone co-treated with INS protein] results in increased abundance of n-butylamine analog (PMID 26820058)
